MNXR104211: N-acetylglucosamine-6-sulfatase, lysosomal

Reaction: Keratan sulfate I, degradation product 10 (MNXM11981) + sulfate (MNXM58) = Keratan sulfate I, degradation product 9 (MNXM8806) + H2O (WATER)
Not balanced or not checked.

The same reaction in each source database:
- BiGG S6TASE12ly (N-acetylglucosamine-6-sulfatase, lysosomal): H+ + Keratan sulfate I, degradation product 10 + Sulfate = H2O H2O + Keratan sulfate I, degradation product 9
